NEU4 (sialidase 4)
Signalling relations curated in SPIKE. Organism: Homo sapiens.

- Interacts with: PLSCR1 (IP) [PMID 16189514, 16713569]; RHOXF2 (Y2H) [PMID 16189514]; RBPMS (IP) [PMID 16189514, 16713569]